# LIPH (Lipase member H, Q8WWY8), Homo sapiens

Lipid metabolism enzyme curated in SwissLipids (SLP:000000625). Curated reactions: 1.

- 1-hexadecanoyl-2-(9Z-octadecenoyl)-sn-glycero-3-phosphate + H2O => hexadecanoate + H+ + 2-(9Z-octadecenoyl)-sn-glycero-3-phosphate [RHEA:40944]